A KEGG ortholog group

Reactions catalysed:
- Ubiquinone + NADH + H+ + 4 H+ <=> Ubiquinol + NAD+ + 4 H+ (R11945)
- Ubiquinol + Acceptor <=> Ubiquinone + Reduced acceptor (R02166)

Pathways:
- Oxidative phosphorylation (map00190)
- Metabolic pathways (map01100)

Modules:
- NADH:quinone oxidoreductase, prokaryotes (M00144)

Functional classification:
- Enzymes > 7. Translocases > 7.1  Catalysing the translocation of protons > 7.1.1  Linked to oxidoreductase reactions > 7.1.1.2  NADH:ubiquinone reductase (H+-translocating)

This ortholog is NADH-quinone oxidoreductase subunit L.
KEGG ortholog K00341
Symbol: nuoL
EC: 7.1.1.2

Genes in model organisms:
- Escherichia coli K-12 MG1655: nuoL
- Mycobacterium tuberculosis H37Rv: nuoL
- Pseudomonas aeruginosa PAO1: nuoL

Cross-references:
- COG: COG1009
- GO: 0008137
- TC: 3.D.1

References:
- Bongaerts J et al. Transcriptional regulation of the proton translocating NADH dehydrogenase genes (nuoA-N) of Escherichia coli by electron acceptors, electron donors and gene regulators. Mol Microbiol 16:521-34 (1995) PMID:7565112
- Weidner U et al. The gene locus of the proton-translocating NADH: ubiquinone oxidoreductase in Escherichia coli. Organization of the 14 genes and relationship between the derived proteins and subunits of mitochondrial complex I. J Mol Biol 233:109-22 (1993) PMID:7690854
